A human disease entry

Genes
AGA (aspartylglucosaminidase)

Pathways
Lysosome (hsa04142)
Other glycan degradation (hsa00511)

Networks
Lysosome (nt06551)

This disease is Aspartylglucosaminuria.
KEGG disease H00145
Category: Inherited metabolic disorder, Lysosomal disease

Aspartylglucosaminuria (AGU) is an autosomal recessive lysosomal storage disorder caused by deficiency of aspartylglucosaminidase, which is a key enzyme in the catabolism of N-linked oligosaccharides of glycoproteins. The enzymatic defect results in inappropriate accumulation of aspartylglucosamines in various organ systems as well as elevated metabolite levels in urine. The main symptoms of aspartylglucosaminuria are progressive mental retardation, coarse faces, behavioral, and hepatosplenomegaly.

Parent group
Glycoproteinoses
Lysosomal storage disease

Classification
Human diseases in ICD-11 classification > 05 Endocrine, nutritional or metabolic diseases > Metabolic disorders > Inborn errors of metabolism > 5C56  Lysosomal diseases
Pathway-based classification of diseases > Cellular processes > nt06551  Lysosome

Cross-references
ICD-11: 5C56.21
MeSH: D054880
OMIM: 208400

References
Aronson NN Jr. Aspartylglycosaminuria: biochemistry and molecular biology. Biochim Biophys Acta 1455:139-54 (1999) doi:10.1016/S0925-4439(99)00076-9
Michalski JC and Klein A. Glycoprotein lysosomal storage disorders: alpha- and beta-mannosidosis, fucosidosis and alpha-N-acetylgalactosaminidase deficiency. Biochim Biophys Acta 1455:69-84 (1999) doi:10.1016/S0925-4439(99)00077-0
Mononen I et al. Aspartylglycosaminuria: protein chemistry and molecular biology of the most common lysosomal storage disorder of glycoprotein degradation. FASEB J 7:1247-56 (1993) PMID:8405810
